# YhcF regulon

Organism: Bacillus subtilis subsp. subtilis str. 168
Source: RegPrecise 3
Regulator type: Transcription factor
Size: 5 genes in 1 operons
Method: comparative genomics reconstruction; positions are relative to the first gene's start codon

Regulated operons:
- yhcE-yhcF-yhcG-yhcH-yhcI. Site: GTGTACTATGTTACTCATACAC at -49 (score 6.4). Genes: yhcE (BSU09050): Putative integral inner membrane protein; yhcF (BSU09060): Transcriptional regulator, GntR family; yhcG (BSU09070): ABC-type multidrug transport system, ATPase component; yhcH (BSU09080): ABC transporter, ATP-binding protein; yhcI (BSU09090): ABC-type multidrug transport system, permease component.

Biological process: Multidrug resistance; Multidrug efflux
Regulator family: GntR/Others
Regulator locus tag: BSU09060
Regulog: YhcF - Bacillales
